Endoplasmic reticulum stress, chondrocyte apoptosis and oxidative stress in cartilage of broilers affected by spontaneous femoral head necrosis
Endoplasmic reticulum stress, chondrocyte apoptosis and oxidative stress in cartilage of broilers affected by spontaneous femoral head necrosis. Kangping Liu, et al. Poult Sci. 2021 Aug;100(8):101258. PMC8242058, F6

Regulatory mechanism of ER stress, apoptosis and oxidative stress in articular cartilage of broilers with spontaneous FHN. When broilers were stimulated by external environment, ER stress was activated, and through IRE1-α, ATF-6 and PERK pathways regulate UPR to maintain cell homeostasis. However, a series of reactions may occur, such as activating Nrf-2/ARE pathway through PERK to exert antioxidant function, or inducing autophagy or even apoptosis, may occur when the duration or degree of ER stress reaches the limit of cellular adaptive. Abbreviations: ATF-6, activating transcription factor-6; ER, endoplasmic reticulum; FHN, Femoral head necrosis; IRE1-α, inositol requiring protein; PERK, protein kinase RNA-like ER kinase; UPR, unfolded protein response.

Text mining of the figure suggests these Homo sapiens genes: KEAP1, ATF4, CAT, EIF2A, ATF6, XBP1, BCL2, ATG5, ERO1A, CASP3, CASP9, CASP8, BID
